References for The Conantokin (Conantokin) Family (TC 8.B.35)
============================================================

Liu, Z., H. Li, N. Liu, C. Wu, J. Jiang, J. Yue, Y. Jing, and Q. Dai. (2012). Diversity and evolution of conotoxins in Conus virgo, Conus eburneus, Conus imperialis and Conus marmoreus from the South China Sea. Toxicon 60: 982-989.
Olivera, B.M., J. Rivier, C. Clark, C.A. Ramilo, G.P. Corpuz, F.C. Abogadie, E.E. Mena, S.R. Woodward, D.R. Hillyard, and L.J. Cruz. (1990). Diversity of Conus neuropeptides. Science 249: 257-263.